Pathway: (R)-pantothenate biosynthesis
Organism: Leptospira biflexa serovar Patoc (strain Patoc 1 / Ames)

Class: Cofactor biosynthesis

Sub-pathway: (R)-pantoate from 3-methyl-2-oxobutanoate
Step 1 of 2: 3-methyl-2-oxobutanoate hydroxymethyltransferase, gene panB (LBF_0262), UniProt B0SAC5, EC 2.1.2.11
  (6R)-5,10-methylene-5,6,7,8-tetrahydrofolate + 3-methyl-2-oxobutanoate + H2O = 2-dehydropantoate + (6S)-5,6,7,8-tetrahydrofolate [RHEA:11824]
  Cofactors: Mg(2+)
  Location: Cytoplasm
  Function: Catalyzes the reversible reaction in which hydroxymethyl group from 5,10-methylenetetrahydrofolate is transferred onto alpha-ketoisovalerate to form ketopantoate.
  Evidence for the pathway: by sequence model

Sub-pathway: beta-alanine from L-aspartate
Step 1 of 1: Aspartate 1-decarboxylase, gene panD (LBF_2227), UniProt B0SBX0, EC 4.1.1.11
  L-aspartate + H(+) = beta-alanine + CO2 [RHEA:19497]
  Cofactors: pyruvate
  Location: Cytoplasm
  Function: Catalyzes the pyruvoyl-dependent decarboxylation of aspartate to produce beta-alanine.
  Evidence for the pathway: by sequence model

Sub-pathway: (R)-pantothenate from (R)-pantoate and beta-alanine
Step 1 of 1: Pantothenate synthetase, gene panC (LBF_1771), UniProt B0S9F1, EC 6.3.2.1
  (R)-pantoate + beta-alanine + ATP = (R)-pantothenate + AMP + diphosphate + H(+) [RHEA:10912]
  Location: Cytoplasm
  Evidence for the pathway: by sequence model
